MNXR199524: reaction in the MetaNetX namespace

Reaction: L-leucine + aldehydo-D-glucose = N-(1-deoxy-D-fructos-1-yl)-L-leucine + H2O
Mass and charge balanced.
Compounds:
- L-leucine (MNXM1106761; chebi:57427), C6H13NO2, charge 0, SMILES CC(C)C[C@H]([NH3+])C(=O)[O-]
- aldehydo-D-glucose (MNXM1364062; chebi:42758), C6H12O6, charge 0, SMILES O=C[C@H](O)[C@@H](O)[C@H](O)[C@H](O)CO
- N-(1-deoxy-D-fructos-1-yl)-L-leucine (MNXM1559585; metacycM:CPD-25235), C12H23NO7, charge 0, SMILES CC(C)C[C@H]([NH2+]CC(=O)[C@@H](O)[C@H](O)[C@H](O)CO)C(=O)[O-]
- H2O (WATER; mnx:WATER), H2O, charge 0, SMILES [H]O[H]

The same reaction in each source database:
- MetaCyc RXN-22774: aldehydo-D-glucose + L-leucine => N-(1-deoxy-D-fructos-1-yl)-L-leucine + H2O
